# BZIP25 regulon

Organism: Arabidopsis thaliana
Source: ATRM (Arabidopsis Transcriptional Regulatory Map)

Activated targets (1):
- ERD5 (AT3G30775), Methylenetetrahydrofolate reductase family protein: PMID 16810321

Regulator gene: AT3G54620, basic leucine zipper 25
